Cytokine Receptors—Regulators of Antimycobacterial Immune Response
Cytokine Receptors—Regulators of Antimycobacterial Immune Response. Magdalena Druszczyńska, et al. Int J Mol Sci. 2022 Feb;23(3):1112. PMC8835057, F9

IL-22R structure and signaling. IL-22R consists of 2 subunits (IL-22α1 and IL-10b2). Interaction of IL-22 with IL-22R activates JAK1/TYK2 tyrosine kinases. The JAK-STAT pathway is then activated, which stimulates the transcription of genes in the cell nucleus, leading to the production of cytokines.

Candidate Homo sapiens genes, from OCR of the figure and alias matching: JAK1, TYK2, STAT1, STAT3
